muristerone A
Homarus americanus, Comparative Toxicogenomics Database, MeSH C055348

Interactions in context:
- ECR protein alternative form binds to muristerone A (PMID 21722641)
